MNXR157561: Gamma glutamyl beta aminopropionate dehydrogenase

Reaction: Gamma glutamyl gamma beta Aminopropionate (MNXM1093026) + NADH (MNXM10) = Gamma glutamyl beta Aminopropion aldehyde (MNXM1093032) + NAD(+) (MNXM8) + H2O (WATER)
Not balanced or not checked.

The same reaction in each source database:
- BiGG GGDAPDxr (Gamma glutamyl beta aminopropionate dehydrogenase): 2 H+ + Nicotinamide adenine dinucleotide - reduced + Gamma glutamyl gamma beta Aminopropionate = H2O H2O + Nicotinamide adenine dinucleotide + Gamma glutamyl beta Aminopropion aldehyde
